Organism: Homo sapiens

Regulation collected from pathway and interaction resources:
- CDK2 (Cyclin-dependent kinase 2) acts on [this gene product] [ACSN, BioGRID, HINT, HPRD, NetworKIN, PhosphoPoint; PMID 15279786, 17102137, 17116885, 17296725, 17303408, 17582221, 17660363, 18590585, 19793801, 7575488, 10877824, 11259605, 17570479]
- CDK1 (Cyclin-dependent kinase 1) acts on [this gene product] [ACSN, HPRD, PhosphoPoint; PMID 15279786, 17102137, 17116885, 17296725, 17303408, 17582221, 17660363, 18590585, 19793801, 7575488, 11259605]
- POLA2 (DNA polymerase alpha subunit B) activates [this gene product] [BioGRID, HINT, HPRD, SPIKE, Wang; PMID 8223465, 25847248, 26975377, 34719824, 35578024, 35830881, 37069376, 37506699, 38335062, 17145710]
- PRIM2 (DNA primase large subunit) activates [this gene product] [HINT, SPIKE, Wang; PMID 26975377, 28757209, 34719824, 35578024, 35830881, 37069376, 37506699, 38335062, 17145710]
- PRIM1 (DNA primase small subunit) activates [this gene product] [HINT, SPIKE, Wang; PMID 26975377, 33961781, 34719824, 35578024, 37069376, 38335062, 17145710]
- E2F3 (Transcription factor E2F3) activates [this gene product] [ACSN, SPIKE, Wang; PMID 12748276, 15574595, 18319725]
- E2F4 (Transcription factor E2F4) inhibits [this gene product] [ACSN, SPIKE; PMID 15574595, 16135806, 18319725]
- RPA1 (Replication protein A 70 kDa DNA-binding subunit) activates [this gene product] [HINT, SIGNOR, SPIKE; PMID 12641457, 17666013, 9214288]
- E2F1 (Transcription factor E2F1) activates [this gene product] [ACSN, SPIKE; PMID 15014447, 11491305]
- MCM10 (Protein MCM10 homolog) activates [this gene product] [SIGNOR, SPIKE; PMID 19608746, 15494305]
- PARP1 (Poly [ADP-ribose] polymerase 1) activates [this gene product] [HINT, HPRD, Lit-BM-17, SIGNOR; PMID 9518481, 9563011]
- TOPBP1 (DNA topoisomerase 2-binding protein 1) activates [this gene product] [SPIKE; PMID 19652550]
- Signalling regulators without a cited paper, each activates [this gene product]: TFDP1, TFDP2, TFE3 [Wang]
- CUX1 (Homeobox protein cut-like 1) induces transcription of [this gene product] [Pavlidis2021; PMID 12438259, 12665598, 18347061]
- CUX1 (Protein CASP) induces transcription of [this gene product] [Pavlidis2021; PMID 12438259, 12665598, 18347061]
- E2F1 (Transcription factor E2F1) induces transcription of [this gene product] [ENCODE-proximal, JASPAR, Pavlidis2021, TFactS, DoRothEA confidence A; PMID 18347061, 7929342]
- AR (Androgen receptor) regulates transcription of [this gene product] [HTRIdb; PMID 20610535]
- Small molecules without a cited paper, each acts on [this gene product]: 119182, 3011155, 60750, 6253, 657237 [CancerDrugsDB]
- Binding partners, no direction known: RBMS1 [HPRD, Lit-BM-17; PMID 10869558]; SMC1A [HPRD, SPIKE; PMID 16438930, 17145710]; TP53 [HPRD, SPIKE; PMID 11917009, 16713569]

Intercellular roles and location: intracellular

Target: POLA1
Identifier: P09884
Protein name: DNA polymerase alpha catalytic subunit